Midazolam
Homo sapiens, Comparative Toxicogenomics Database, MeSH D008874

Midazolam results in decreased activity of protein:
- ABCB11 (PMID 20829430)
- CYP1A1 (PMID 33814510)

Midazolam results in increased expression of protein:
- ABCB1 (PMID 8632764)

Midazolam results in increased expression of mRNA:
- CYP3A4 (PMID 20080160)

Midazolam results in increased activity of protein:
- NR1I2 (PMID 20080160)

Interactions in context:
- Midazolam inhibits the reaction [ABCB11 protein results in increased transport of Taurocholic Acid] (PMID 24014644)
- CYP2E1 protein results in increased metabolism of Midazolam (PMID 17590308)
- [3-hydroxyflavone results in increased activity of CYP3A4 protein] which results in increased metabolism of Midazolam (PMID 31756459)
- [[3-hydroxyflavone results in increased activity of CYP3A4 protein] which results in increased metabolism of Midazolam] which results in increased chemical synthesis of 1-hydroxymethylmidazolam (PMID 31756459)
- [5-hydroxyflavone results in increased activity of CYP3A4 protein] which results in increased metabolism of Midazolam (PMID 31756459)
- [[5-hydroxyflavone results in increased activity of CYP3A4 protein] which results in increased metabolism of Midazolam] which results in increased chemical synthesis of 1-hydroxymethylmidazolam (PMID 31756459)
- [6-hydroxyflavone results in increased activity of CYP3A4 protein] which results in increased metabolism of Midazolam (PMID 31756459)
- [[6-hydroxyflavone results in increased activity of CYP3A4 protein] which results in increased metabolism of Midazolam] which results in increased chemical synthesis of 1-hydroxymethylmidazolam (PMID 31756459)
- [6-methylflavone results in increased activity of CYP3A4 protein] which results in increased metabolism of Midazolam (PMID 31756459)
- [[6-methylflavone results in increased activity of CYP3A4 protein] which results in increased metabolism of Midazolam] which results in increased chemical synthesis of 1-hydroxymethylmidazolam (PMID 31756459)
- [7-hydroxyflavone results in increased activity of CYP3A4 protein] which results in increased metabolism of Midazolam (PMID 31756459)
- [[7-hydroxyflavone results in increased activity of CYP3A4 protein] which results in increased metabolism of Midazolam] which results in increased chemical synthesis of 1-hydroxymethylmidazolam (PMID 31756459)
- acacetin inhibits the reaction [[CYP3A4 protein results in increased oxidation of Midazolam] which results in increased chemical synthesis of 4-hydroxymidazolam] (PMID 21053930)
- acacetin promotes the reaction [[CYP3A4 protein results in increased oxidation of Midazolam] which results in increased chemical synthesis of 1-hydroxymethylmidazolam] (PMID 21053930)
- allyl methyl disulfide inhibits the reaction [CYP3A4 protein results in increased hydroxylation of Midazolam] (PMID 18385293)
- [alpha-naphthoflavone results in increased activity of CYP3A4 protein] which results in increased metabolism of Midazolam (PMID 31756459)
- [[alpha-naphthoflavone results in increased activity of CYP3A4 protein] which results in increased metabolism of Midazolam] which results in increased chemical synthesis of 1-hydroxymethylmidazolam (PMID 31756459)
- Amiodarone inhibits the reaction [CYP3A4 protein results in increased hydroxylation of Midazolam] (PMID 22652334)
- Apigenin inhibits the reaction [[CYP3A4 protein results in increased oxidation of Midazolam] which results in increased chemical synthesis of 4-hydroxymidazolam] (PMID 21053930)
- Apigenin promotes the reaction [[CYP3A4 protein results in increased oxidation of Midazolam] which results in increased chemical synthesis of 1-hydroxymethylmidazolam] (PMID 21053930)
- [artemetin results in increased activity of CYP3A4 protein] which results in increased metabolism of Midazolam (PMID 31756459)
- [[artemetin results in increased activity of CYP3A4 protein] which results in increased metabolism of Midazolam] which results in increased chemical synthesis of 1-hydroxymethylmidazolam (PMID 31756459)
- Atorvastatin inhibits the reaction [CYP3A4 protein affects the metabolism of Midazolam] (PMID 16029222)
- [beta-Naphthoflavone results in increased activity of CYP3A4 protein] which results in increased metabolism of Midazolam (PMID 31756459)
- [[beta-Naphthoflavone results in increased activity of CYP3A4 protein] which results in increased metabolism of Midazolam] which results in increased chemical synthesis of 1-hydroxymethylmidazolam (PMID 31756459)
- bufalin promotes the reaction [CYP3A4 protein results in increased metabolism of Midazolam] (PMID 22178124)
- bufogenin promotes the reaction [CYP3A4 protein results in increased metabolism of Midazolam] (PMID 22178124)
- [Carbamazepine results in increased expression of CYP3A4 protein] which results in decreased abundance of Midazolam (PMID 22524704)
- caryophyllene inhibits the reaction [CYP3A4 protein results in increased hydroxylation of Midazolam] (PMID 18385293)
- [chrysin results in increased activity of CYP3A4 protein] which results in increased metabolism of Midazolam (PMID 31756459)
- [[chrysin results in increased activity of CYP3A4 protein] which results in increased metabolism of Midazolam] which results in increased chemical synthesis of 1-hydroxymethylmidazolam (PMID 31756459)
- cinobufagin promotes the reaction [CYP3A4 protein results in increased metabolism of Midazolam] (PMID 22178124)
- citral inhibits the reaction [CYP3A4 protein results in increased hydroxylation of Midazolam] (PMID 18385293)
- Curcumin inhibits the reaction [CYP3A4 protein results in increased hydroxylation of Midazolam] (PMID 18385293)
- CYP3A4 gene polymorphism affects the metabolism of Midazolam (PMID 15900284)
- CYP3A4 protein affects the metabolism of Midazolam (PMID 15286053, 15626586, 15784650)
- CYP3A4 protein inhibits the reaction [Rifampin results in decreased hydroxylation of Midazolam] (PMID 12695342)
- CYP3A4 protein results in decreased abundance of Midazolam (PMID 12695342)
- CYP3A4 protein results in increased glucuronidation of Midazolam (PMID 27485346)
- CYP3A4 protein results in increased hydroxylation of Midazolam (PMID 12433797, 12695342, 15258107)
- [CYP3A4 protein results in increased hydroxylation of Midazolam] which results in increased abundance of 1-hydroxymethylmidazolam (PMID 27485346)
- [CYP3A4 protein results in increased hydroxylation of Midazolam] which results in increased abundance of 4-hydroxymidazolam (PMID 27485346)
- [CYP3A4 protein results in increased hydroxylation of Midazolam] which results in increased chemical synthesis of 1-hydroxymethylmidazolam (PMID 30087611, 34189909)
- CYP3A4 protein results in increased metabolism of Midazolam (PMID 12401345, 12467917, 15043991)
- CYP3A4 protein results in increased oxidation of Midazolam (PMID 21053930)
- [CYP3A4 protein results in increased oxidation of Midazolam] which results in increased chemical synthesis of 1-hydroxymethylmidazolam (PMID 21053930)
- [CYP3A4 protein results in increased oxidation of Midazolam] which results in increased chemical synthesis of 4-hydroxymidazolam (PMID 21053930)
- deoxyelephantopin inhibits the reaction [CYP3A4 protein results in increased hydroxylation of Midazolam] (PMID 23876819)
- [Dexamethasone results in increased expression of CYP3A4 protein] which results in decreased abundance of Midazolam (PMID 22524704)
- Diltiazem inhibits the reaction [CYP3A4 protein results in increased hydroxylation of Midazolam] (PMID 22652334)
- erdafitinib inhibits the reaction [CYP3A4 protein results in increased hydroxylation of Midazolam] (PMID 34189909)
- erdafitinib inhibits the reaction [[CYP3A4 protein results in increased hydroxylation of Midazolam] which results in increased chemical synthesis of 1-hydroxymethylmidazolam] (PMID 34189909)
- Eucalyptol inhibits the reaction [CYP3A4 protein results in increased hydroxylation of Midazolam] (PMID 18385293)
- [eupatilin results in increased activity of CYP3A4 protein] which results in increased metabolism of Midazolam (PMID 31756459)
- [[eupatilin results in increased activity of CYP3A4 protein] which results in increased metabolism of Midazolam] which results in increased chemical synthesis of 1-hydroxymethylmidazolam (PMID 31756459)
- flavanone inhibits the reaction [[CYP3A4 protein results in increased oxidation of Midazolam] which results in increased chemical synthesis of 4-hydroxymidazolam] (PMID 21053930)
- flavanone promotes the reaction [[CYP3A4 protein results in increased oxidation of Midazolam] which results in increased chemical synthesis of 1-hydroxymethylmidazolam] (PMID 21053930)
- flavone inhibits the reaction [[CYP3A4 protein results in increased oxidation of Midazolam] which results in increased chemical synthesis of 4-hydroxymidazolam] (PMID 21053930)
- flavone promotes the reaction [[CYP3A4 protein results in increased oxidation of Midazolam] which results in increased chemical synthesis of 1-hydroxymethylmidazolam] (PMID 21053930)
- [flavone results in increased activity of CYP3A4 protein] which results in increased metabolism of Midazolam (PMID 31756459)
- [[flavone results in increased activity of CYP3A4 protein] which results in increased metabolism of Midazolam] which results in increased chemical synthesis of 1-hydroxymethylmidazolam (PMID 31756459)
- Fluvastatin inhibits the reaction [CYP3A4 protein affects the metabolism of Midazolam] (PMID 16029222)
- fructus schizandrae, radix ginseng, radix ophiopogonis drug combination affects the reaction [CYP3A4 protein affects the metabolism of Midazolam] (PMID 19557931)
- Fusidic Acid inhibits the reaction [CYP3A4 protein results in increased hydroxylation of Midazolam] (PMID 26888941)
- galangin inhibits the reaction [[CYP3A4 protein results in increased oxidation of Midazolam] which results in increased chemical synthesis of 4-hydroxymidazolam] (PMID 21053930)
- galangin promotes the reaction [[CYP3A4 protein results in increased oxidation of Midazolam] which results in increased chemical synthesis of 1-hydroxymethylmidazolam] (PMID 21053930)
- [galangin results in increased activity of CYP3A4 protein] which results in increased metabolism of Midazolam (PMID 31756459)
- [[galangin results in increased activity of CYP3A4 protein] which results in increased metabolism of Midazolam] which results in increased chemical synthesis of 1-hydroxymethylmidazolam (PMID 31756459)
- gingerol inhibits the reaction [CYP3A4 protein results in increased hydroxylation of Midazolam] (PMID 18385293)
- Ketoconazole inhibits the reaction [CYP3A4 protein results in decreased abundance of Midazolam] (PMID 12695342)
- Ketoconazole inhibits the reaction [CYP3A4 protein results in increased hydroxylation of Midazolam] (PMID 12695342, 20233841, 23876819)
- Ketoconazole inhibits the reaction [CYP3A4 protein results in increased metabolism of Midazolam] (PMID 21915887, 23850985, 28119166)
- [Ketoconazole results in decreased activity of CYP3A4 protein] which results in decreased hydroxylation of Midazolam (PMID 10997946)
- [Ketoconazole results in decreased activity of CYP3A4 protein] which results in decreased metabolism of Midazolam (PMID 25343516)
- [L 754394 results in decreased activity of CYP3A4 protein] which results in decreased hydroxylation of Midazolam (PMID 10997946)
- Limonene inhibits the reaction [CYP3A4 protein results in increased hydroxylation of Midazolam] (PMID 18385293)
- Midazolam inhibits the reaction [CYP3A4 protein results in decreased methylation of Etoposide] (PMID 8114683)
- Midazolam inhibits the reaction [CYP3A4 protein results in decreased methylation of Teniposide] (PMID 8114683)
- Midazolam inhibits the reaction [CYP3A4 protein results in increased oxidation of 7-benzyloxy-4-trifluoromethylcoumarin] (PMID 19299527)
- Mifepristone inhibits the reaction [CYP3A4 protein results in increased hydroxylation of Midazolam] (PMID 22652334)
- Mifepristone inhibits the reaction [CYP3A4 protein results in increased metabolism of Midazolam] (PMID 16049126)
- muscone promotes the reaction [CYP3A4 protein results in increased metabolism of Midazolam] (PMID 22178124)
- NADP deficiency inhibits the reaction [erdafitinib inhibits the reaction [CYP3A4 protein results in increased hydroxylation of Midazolam]] (PMID 34189909)
- NADP deficiency inhibits the reaction [erdafitinib inhibits the reaction [[CYP3A4 protein results in increased hydroxylation of Midazolam] which results in increased chemical synthesis of 1-hydroxymethylmidazolam]] (PMID 34189909)
- [nobiletin results in increased activity of CYP3A4 protein] which results in increased metabolism of Midazolam (PMID 31756459)
- [[nobiletin results in increased activity of CYP3A4 protein] which results in increased metabolism of Midazolam] which results in increased chemical synthesis of 1-hydroxymethylmidazolam (PMID 31756459)
- Oleanolic Acid inhibits the reaction [CYP3A4 protein results in increased metabolism of Midazolam] (PMID 15043991)
- Pantoprazole inhibits the reaction [CYP3A4 protein results in increased hydroxylation of Midazolam] (PMID 15258107)
- [Pioglitazone results in increased expression of CYP3A4 protein] which results in decreased abundance of Midazolam (PMID 22524704)
- potassium ferricyanide inhibits the reaction [Diltiazem inhibits the reaction [CYP3A4 protein results in increased hydroxylation of Midazolam]] (PMID 22652334)
- potassium ferricyanide promotes the reaction [Diltiazem inhibits the reaction [CYP3A4 protein results in increased hydroxylation of Midazolam]] (PMID 22652334)
- rabeprazole-thioether inhibits the reaction [CYP3A4 protein results in increased hydroxylation of Midazolam] (PMID 15258107)
- Rifampin inhibits the reaction [CYP3A4 protein results in increased hydroxylation of Midazolam] (PMID 12695342)
- Rifampin promotes the reaction [CYP3A4 protein results in increased hydroxylation of Midazolam] (PMID 20233841)
- [Rifampin results in increased expression of CYP3A4 protein] which results in decreased abundance of Midazolam (PMID 22524704)
- shexiang baoxin promotes the reaction [CYP3A4 protein results in increased metabolism of Midazolam] (PMID 22178124)
- [sinensetin analog results in increased activity of CYP3A4 protein] which results in increased metabolism of Midazolam (PMID 31756459)
- [[sinensetin analog results in increased activity of CYP3A4 protein] which results in increased metabolism of Midazolam] which results in increased chemical synthesis of 1-hydroxymethylmidazolam (PMID 31756459)
- [sinensetin results in increased activity of CYP3A4 protein] which results in increased metabolism of Midazolam (PMID 31756459)
- [[sinensetin results in increased activity of CYP3A4 protein] which results in increased metabolism of Midazolam] which results in increased chemical synthesis of 1-hydroxymethylmidazolam (PMID 31756459)
- [tangeretin results in increased activity of CYP3A4 protein] which results in increased metabolism of Midazolam (PMID 31756459)
- [[tangeretin results in increased activity of CYP3A4 protein] which results in increased metabolism of Midazolam] which results in increased chemical synthesis of 1-hydroxymethylmidazolam (PMID 31756459)
- Troleandomycin inhibits the reaction [CYP3A4 protein results in increased hydroxylation of Midazolam] (PMID 12695342)
- Troleandomycin inhibits the reaction [CYP3A4 protein results in increased metabolism of Midazolam] (PMID 16049126)
- Verapamil inhibits the reaction [CYP3A4 protein results in increased metabolism of Midazolam] (PMID 21915887)
- YM 758 inhibits the reaction [CYP3A4 protein results in increased metabolism of Midazolam] (PMID 19230594)
- zafirlukast inhibits the reaction [CYP3A4 protein results in increased metabolism of Midazolam] (PMID 15370959)
- CYP3A5 gene polymorphism affects the metabolism of Midazolam (PMID 15900284)
- CYP3A5 protein affects the metabolism of Midazolam (PMID 15801540, 15900284, 19557931)
- CYP3A5 protein results in increased hydroxylation of Midazolam (PMID 15383492, 15499178, 34189909)
- [CYP3A5 protein results in increased hydroxylation of Midazolam] which results in increased chemical synthesis of 1-hydroxymethylmidazolam (PMID 34189909)
- CYP3A5 protein results in increased metabolism of Midazolam (PMID 26958860)
- erdafitinib inhibits the reaction [CYP3A5 protein results in increased hydroxylation of Midazolam] (PMID 34189909)
- erdafitinib inhibits the reaction [[CYP3A5 protein results in increased hydroxylation of Midazolam] which results in increased chemical synthesis of 1-hydroxymethylmidazolam] (PMID 34189909)
- fructus schizandrae, radix ginseng, radix ophiopogonis drug combination affects the reaction [CYP3A5 protein affects the metabolism of Midazolam] (PMID 19557931)
- GABRA6 protein mutant form results in decreased susceptibility to Midazolam (PMID 12031754)
- NR1I2 gene promotes the reaction [Rifampin results in increased metabolism of Midazolam] (PMID 18799805)

Effects on cell and tissue processes:
- [1,3-cyclohexanedione analog results in increased negative regulation of monooxygenase activity] which results in decreased oxidation of Midazolam, in Microsomes, Liver (PMID 28726718)
- [[1,3-cyclohexanedione analog results in increased negative regulation of monooxygenase activity] which results in decreased oxidation of Midazolam] which results in decreased chemical synthesis of 1-hydroxymethylmidazolam, in Microsomes, Liver (PMID 28726718)
- [[Acetylcysteine co-treated with N(alpha)-acetyllysine] results in increased negative regulation of monooxygenase activity] which results in decreased oxidation of Midazolam, in Microsomes, Liver (PMID 28726718)
- [[[Acetylcysteine co-treated with N(alpha)-acetyllysine] results in increased negative regulation of monooxygenase activity] which results in decreased oxidation of Midazolam] which results in decreased chemical synthesis of 1-hydroxymethylmidazolam, in Microsomes, Liver (PMID 28726718)
- [Acetylcysteine results in increased negative regulation of monooxygenase activity] which results in decreased oxidation of Midazolam, in Microsomes, Liver (PMID 28726718)
- [[Acetylcysteine results in increased negative regulation of monooxygenase activity] which results in decreased oxidation of Midazolam] which results in decreased chemical synthesis of 1-hydroxymethylmidazolam, in Microsomes, Liver (PMID 28726718)
- [Ascorbic Acid results in increased negative regulation of monooxygenase activity] which results in decreased oxidation of Midazolam, in Microsomes, Liver (PMID 28726718)
- [[Ascorbic Acid results in increased negative regulation of monooxygenase activity] which results in decreased oxidation of Midazolam] which results in decreased chemical synthesis of 1-hydroxymethylmidazolam, in Microsomes, Liver (PMID 28726718)
- [Dithiothreitol results in increased negative regulation of monooxygenase activity] which results in decreased oxidation of Midazolam, in Microsomes, Liver (PMID 28726718)
- [[Dithiothreitol results in increased negative regulation of monooxygenase activity] which results in decreased oxidation of Midazolam] which results in decreased chemical synthesis of 1-hydroxymethylmidazolam, in Microsomes, Liver (PMID 28726718)
- [Ethylmaleimide results in increased negative regulation of monooxygenase activity] which results in decreased oxidation of Midazolam, in Microsomes, Liver (PMID 28726718)
- [[Ethylmaleimide results in increased negative regulation of monooxygenase activity] which results in decreased oxidation of Midazolam] which results in decreased chemical synthesis of 1-hydroxymethylmidazolam, in Microsomes, Liver (PMID 28726718)
- [Mercaptoethanol results in increased negative regulation of monooxygenase activity] which results in decreased oxidation of Midazolam, in Microsomes, Liver (PMID 28726718)
- [[Mercaptoethanol results in increased negative regulation of monooxygenase activity] which results in decreased oxidation of Midazolam] which results in decreased chemical synthesis of 1-hydroxymethylmidazolam, in Microsomes, Liver (PMID 28726718)
- [morpholine results in increased negative regulation of monooxygenase activity] which results in decreased oxidation of Midazolam, in Microsomes, Liver (PMID 28726718)
- [[morpholine results in increased negative regulation of monooxygenase activity] which results in decreased oxidation of Midazolam] which results in decreased chemical synthesis of 1-hydroxymethylmidazolam, in Microsomes, Liver (PMID 28726718)
- [N-methylmaleimide results in increased negative regulation of monooxygenase activity] which results in decreased oxidation of Midazolam, in Microsomes, Liver (PMID 28726718)
- [[N-methylmaleimide results in increased negative regulation of monooxygenase activity] which results in decreased oxidation of Midazolam] which results in decreased chemical synthesis of 1-hydroxymethylmidazolam, in Microsomes, Liver (PMID 28726718)
- [N-methylpiperidine results in increased negative regulation of monooxygenase activity] which results in decreased oxidation of Midazolam, in Microsomes, Liver (PMID 28726718)
- [[N-methylpiperidine results in increased negative regulation of monooxygenase activity] which results in decreased oxidation of Midazolam] which results in decreased chemical synthesis of 1-hydroxymethylmidazolam, in Microsomes, Liver (PMID 28726718)
- [thiocyanate results in increased negative regulation of monooxygenase activity] which results in decreased oxidation of Midazolam, in Microsomes, Liver (PMID 28726718)
- [[thiocyanate results in increased negative regulation of monooxygenase activity] which results in decreased oxidation of Midazolam] which results in decreased chemical synthesis of 1-hydroxymethylmidazolam, in Microsomes, Liver (PMID 28726718)
- [tris(2-carboxyethyl)phosphine results in increased negative regulation of monooxygenase activity] which results in decreased oxidation of Midazolam, in Microsomes, Liver (PMID 28726718)
- [[tris(2-carboxyethyl)phosphine results in increased negative regulation of monooxygenase activity] which results in decreased oxidation of Midazolam] which results in decreased chemical synthesis of 1-hydroxymethylmidazolam, in Microsomes, Liver (PMID 28726718)
- Midazolam affects regulation of blood pressure, in Cardiovascular System (PMID 3160264)
- Midazolam inhibits the reaction [Ketamine results in increased regulation of blood pressure], in Cardiovascular System (PMID 7717488)
- Midazolam results in decreased regulation of blood pressure, in Arteries (PMID 8062564)
- Midazolam results in decreased regulation of heart rate, in Heart (PMID 8062564)
- Midazolam results in decreased xenobiotic catabolic process, in Liver, Microsomes (PMID 7908050)
- [Midazolam results in decreased xenobiotic catabolic process] which results in decreased hydroxylation of Paclitaxel, in Liver, Microsomes (PMID 7908050)
- [[Midazolam results in decreased xenobiotic catabolic process] which results in decreased hydroxylation of Paclitaxel] which results in decreased chemical synthesis of 6-hydroxytaxol, in Liver, Microsomes (PMID 7908050)
- [Rifampin results in increased xenobiotic catabolic process] which results in increased hydroxylation of Midazolam, in Hepatocytes, Cell Line, Tumor (PMID 27917125)
- [Rifampin results in increased xenobiotic catabolic process] which results in increased hydroxylation of Midazolam, in Hepatocytes, Cells, Cultured (PMID 27917125)
- [Rifampin results in increased xenobiotic catabolic process] which results in increased metabolism of Midazolam, in Blood (PMID 27917125)
- [Hypericum extract LI 160 results in increased xenobiotic metabolic process] which results in increased metabolism of Midazolam, in Tissues (PMID 22968811)
- Ketoconazole inhibits the reaction [[Hypericum extract LI 160 results in increased xenobiotic metabolic process] which results in increased metabolism of Midazolam], in Tissues (PMID 22968811)
- [Ketoconazole results in decreased xenobiotic metabolic process] which results in decreased hydroxylation of Midazolam, in Intestines, Microsomes (PMID 12695342)
- [Rifampin results in increased xenobiotic metabolic process] which results in increased metabolism of Midazolam, in Microsomes, Liver (PMID 18799805)
- [Thalidomide results in increased xenobiotic metabolic process] which results in increased oxidation of Midazolam, in Placenta, Cell Line, Tumor (PMID 28496040)
- [Troleandomycin results in decreased xenobiotic metabolic process] which results in decreased hydroxylation of Midazolam, in Intestines, Microsomes (PMID 12695342)
